Hypoxia-Activated Pathways Leading to Cancer Stem Cell Maintenance
Hypoxia and Regulation of Cancer Cell Stemness. Zhong Yun, et al. Adv Exp Med Biol. ;772:41-53. PMC4043215, Fig. 2.1

Hypoxia-Activated Pathways Leading to Cancer Stem Cell Maintenance. Multiple stem cell-related genes encoding cell surface proteins, transcription factors, or chromatin modifying enzymes are up-regulated under hypoxic conditions either directly by the HIF transcription factor pathway or by other yet unknown mechanisms. These different pathways may function either synergistically or additively to maintain cancer stem cells by enhancing their self-renewal and blocking their differentiation. Increased lifespan of cancer stem cells allows inheritable accumulation of multiple genetic mutations and epigenetic changes that are crucial for clonal evolution and malignant progression.

Candidate Homo sapiens genes, from OCR of the figure and alias matching: CD24, DLK1, POU5F1
